MNXR154401: R 3 Hydroxyacid Acyl CoA Synthetase Phenyl C70

Reaction: 3 Hydroxy 7 phenylheptanoic acid (MNXM1092455) + ATP (MNXM3) + CoA (MNXM727276) = 3 Hydroxyphenylheptanoyl CoA (MNXM1092456) + diphosphate (MNXM11) + AMP (MNXM728294)
Not balanced or not checked.
Compounds:
- 3 Hydroxy 7 phenylheptanoic acid (MNXM1092455; biggM:R_3hphpa)
- ATP (MNXM3; chebi:30616), C10H12N5O13P3, charge -4, SMILES NC1=NC=NC2=C1N=CN2[C@@H]1O[C@H](COP(=O)([O-])OP(=O)([O-])OP(=O)([O-])[O-])[C@@H](O)[C@H]1O
- CoA (MNXM727276; chebi:57287), C21H32N7O16P3S, charge -4, SMILES CC(C)(COP(=O)([O-])OP(=O)([O-])OC[C@H]1O[C@@H](N2C=NC3=C2N=CN=C3N)[C@H](O)[C@@H]1OP(=O)([O-])[O-])[C@@H](O)C(=O)NCCC(=O)NCCS
- 3 Hydroxyphenylheptanoyl CoA (MNXM1092456; biggM:R_3hphpcoa)
- diphosphate (MNXM11; chebi:33019), HO7P2, charge -3, SMILES [H]OP(=O)([O-])OP(=O)([O-])[O-]
- AMP (MNXM728294; chebi:456215), C10H12N5O7P, charge -2, SMILES NC1=NC=NC2=C1N=CN2[C@@H]1O[C@H](COP(=O)([O-])[O-])[C@@H](O)[C@H]1O

The same reaction in each source database:
- BiGG ACSPHACP70 (R 3 Hydroxyacid Acyl CoA Synthetase Phenyl C70): AMP C10H12N5O7P + Diphosphate + 3 Hydroxyphenylheptanoyl CoA = ATP C10H12N5O13P3 + Coenzyme A + 3 Hydroxy 7 phenylheptanoic acid
